Organism: Mus musculus
Source: CORUM 5.0

Subunits:
Grin1
Grin2a
Grin3a

Complex: NMDA receptor complex (Grin1, Grin2a, Grin3a)